Regulated entity: KLK3
Type: protein
Organism: Homo sapiens
Identifier: P07288
Protein name: Prostate-specific antigen

Curated causal relations that act on it:
1. AATF (Protein AATF) increases the expression of KLK3 by transcriptional regulation.
  Evidence (PMID 23146908): Chromatin immunoprecipitation in combination with siRNA-mediated knockdown revealed that recruitment of AATF and ZIPK to the PSA enhancer was dependent on AR, whereas recruitment of TSG101 was dependent on AATF.
2. AR (Androgen receptor) increases the expression of KLK3 by transcriptional regulation.
  Evidence (PMID 20069563): TH1 also associates with AR at the active androgen-responsive prostate-specific antigen (PSA) promoter in the nucleus of LNCaP cells. Decrease of endogenous AR protein by TH1 interferes with androgen-induced luciferase reporter expression and reduces endogenous PSA expression.
3. NCOA4 (Nuclear receptor coactivator 4) increases the expression of KLK3 by transcriptional regulation (indirect).
  Evidence (PMID 18649734; Homo sapiens, PC-J cell): The PSA promoter activity was detected by transient expression assay in the PC-J and LNCaP cells but not in androgen insensitive PC-3 cells. When the PC-J cells were cotransfected with androgen receptor, androgen receptor coactivators and PSA reporter vector cells, the reporter assays indicated that nuclear receptor coactivator 4 (NCOA4) but not androgen receptor activator 24 (ARA24) increased the sensitivity and maximum stimulation of dihydrotestosterone (DHT)-inducing PSA promoter activity.
4. NFKB1 (Nuclear factor NF-kappa-B p105 subunit) increases the expression of KLK3 by transcriptional regulation.
  Evidence (PMID 11909978; Homo sapiens, LNCaP cell): NF-kappa B activates prostate-specific antigen expression and is upregulated in androgen-independent prostate cancer.
5. NfKb-p65/p50 (complex: NFKB1, RELA) increases the expression of KLK3 by transcriptional regulation.
  Evidence (PMID 11909978; Homo sapiens, LNCaP cell): NF-kappa B activates prostate-specific antigen expression and is upregulated in androgen-independent prostate cancer.
6. SP1 (Transcription factor Sp1) increases the expression of KLK3 by transcriptional regulation.
  Evidence (PMID 15708372; Homo sapiens, prostate cancer cell line): We characterized four Sp1/Sp3 binding sites in the proximal promoter of the PSA gene. In a luciferase assay, these sites contributed to the basal promoter activity in prostate cancer cells. In an electrophoretic mobility shift assay and chromatin immunoprecipitation assay, we confirmed that Sp1 and Sp3 bind to these sites. Overexpression of wild-type Sp1 and Sp3 further upregulated the promoter activity, whereas overexpression of the Sp1 dominant-negative form or addition of mithramycin A significantly reduced the promoter activity and the endogenous mRNA level of PSA.
7. SP3 (Transcription factor Sp3) increases the expression of KLK3 by transcriptional regulation.
  Evidence (PMID 15708372; Homo sapiens, prostate cancer cell line): We characterized four Sp1/Sp3 binding sites in the proximal promoter of the PSA gene. In a luciferase assay, these sites contributed to the basal promoter activity in prostate cancer cells. In an electrophoretic mobility shift assay and chromatin immunoprecipitation assay, we confirmed that Sp1 and Sp3 bind to these sites. Overexpression of wild-type Sp1 and Sp3 further upregulated the promoter activity, whereas overexpression of the Sp1 dominant-negative form or addition of mithramycin A significantly reduced the promoter activity and the endogenous mRNA level of PSA.
8. SRCAP (Chromatin remodeling protein SRCAP) increases the expression of KLK3 by transcriptional regulation (indirect).
  Evidence (PMID 20432434; Homo sapiens, PrEC cell): ShRNA mediated knockdown of SRCAP resulted in decreased H2A.Z binding at the enhancer region of the PSA promoter and decreased expression of PSA in prostate cancer cells.
9. BTG2 (Protein BTG2) represses the expression of KLK3 by transcriptional regulation (indirect).
  Evidence (PMID 21172304): Androgen-induced promoter activation and expression of prostate-specific antigen (PSA) are significantly attenuated by BTG2.
10. FOXP1 (Forkhead box protein P1) represses the expression of KLK3 by transcriptional regulation (indirect).
  Evidence (PMID 18640093; Homo sapiens, LNCaP cell): Notably, we demonstrate that FOXP1 directly interacts with AR and negatively regulates AR signaling ligand-dependently, as exemplified by the transcriptional repression of PSA gene regulated by androgen-dependent FOXP1 recruitment on its enhancer region.
11. HDAC1 (Histone deacetylase 1) represses the expression of KLK3 by transcriptional regulation (indirect).
  Evidence (PMID 11994312): To define a mechanism for repression of AR function, we demonstrate that AR activity is specifically down-regulated by the histone deacetylase activity of HDAC1. Furthermore, using both mammalian two-hybrid and immunoprecipitation experiments, we show that AR and HDAC1 interact, suggestive of a direct role for down-regulation of AR activity by HDAC1. In chromatin immunoprecipitation assays, we provide evidence that AR, Tip60, and HDAC1 form a trimeric complex upon the endogenous AR-responsive PSA promoter, suggesting that acetylation and deacetylation of the AR is an important mechanism for regulating transcriptional activity.
12. PA2G4 (Proliferation-associated protein 2G4) represses the expression of KLK3 by transcriptional regulation.
  Evidence (PMID 16254079): Ectopic expression of ebp1, a member of the PA2G4 family, inhibits the proliferation and induces the differentiation of human breast and prostate cancer cell lines. Ebp1 inhibits transcription of E2F1 and androgen receptor regulated genes such as prostate specific antigen (PSA) through its interactions with histone deacetylases (HDACs)
13. RREB1 (Ras-responsive element-binding protein 1) represses the expression of KLK3 by transcriptional regulation (indirect).
  Evidence (PMID 17550981; Homo sapiens, LNCaP cell): RREB-1 bound to the prostate-specific antigen (PSA) promoter as assessed by chromatin immunoprecipitation. Transient expression of RREB-1 down-regulated AR-mediated promoter activity and suppressed expression of PSA protein.
14. SIN3A (Paired amphipathic helix protein Sin3a) represses the expression of KLK3 by transcriptional regulation.
  Evidence (PMID 16254079): Chromatin immunoprecipitation (ChIP) and DNA affinity precipitation analysis demonstrated that Ebp1 and Sin3A associate at the PSA and E2F1 promoters. Functionally, Sin3A enhanced the ability of Ebp1 to repress transcription of androgen receptor (AR) and E2F1 regulated genes.